Air Pollutants (part 62 of 72)
Homo sapiens, Comparative Toxicogenomics Database, MeSH D000393

- [Air Pollutants results in increased abundance of Particulate Matter] which results in decreased expression of TMEM50B mRNA (PMID 38156290)
- [Air Pollutants results in increased abundance of [Acrolein co-treated with methacrylaldehyde co-treated with alpha-pinene co-treated with Ozone]] which results in increased oxidation of TMEM59 mRNA (PMID 32699268)
- [Air Pollutants results in increased abundance of Particulate Matter] which results in decreased expression of TMEM60 mRNA (PMID 37586242)
- [[Coal results in increased abundance of Smoke] which results in increased abundance of Air Pollutants] which results in decreased expression of TMEM60 mRNA (PMID 26468118)
- [Air Pollutants results in increased abundance of Particulate Matter] which results in increased expression of TMEM62 mRNA (PMID 38156290)
- [Air Pollutants results in increased abundance of [Acrolein co-treated with methacrylaldehyde co-treated with alpha-pinene co-treated with Ozone]] which results in increased oxidation of TMEM63B mRNA (PMID 32699268)
- [Smoke results in increased abundance of Air Pollutants] which results in decreased expression of TMEM63B mRNA (PMID 38245732)
- [Air Pollutants results in increased abundance of Particulate Matter] which results in decreased expression of TMEM64 mRNA (PMID 37586242)
- [Air Pollutants results in increased abundance of Particulate Matter analog] which results in increased expression of TMEM65 mRNA (PMID 38156290)
- [Smoke results in increased abundance of Air Pollutants] which results in increased expression of TMEM67 mRNA (PMID 38245732)
- [Air Pollutants results in increased abundance of Particulate Matter] which results in decreased expression of TMEM68 mRNA (PMID 37586242)
- [Air Pollutants results in increased abundance of Particulate Matter] which results in increased expression of TMEM68 mRNA (PMID 38156290)
- [Air Pollutants results in increased abundance of Ozone] which affects the expression of TMEM69 mRNA (PMID 35430440)
- [Air Pollutants results in increased abundance of Particulate Matter] which results in decreased expression of TMEM69 mRNA (PMID 37586242)
- [Air Pollutants results in increased abundance of Particulate Matter] which results in decreased expression of TMEM70 mRNA (PMID 37586242)
- [Air Pollutants results in increased abundance of Particulate Matter] which results in decreased expression of TMEM71 mRNA (PMID 37586242)
- [Smoke results in increased abundance of Air Pollutants] which results in increased expression of TMEM79 mRNA (PMID 38245732)
- [Air Pollutants results in increased abundance of Particulate Matter] which results in decreased expression of TMEM80 mRNA (PMID 38156290)
- [Air Pollutants results in increased abundance of Ozone] which affects the expression of TMEM86B mRNA (PMID 35430440)
- [Air Pollutants results in increased abundance of Ozone] which affects the expression of TMEM87A mRNA (PMID 35430440)
- [[Coal results in increased abundance of Smoke] which results in increased abundance of Air Pollutants] which results in decreased expression of TMEM87A mRNA (PMID 26468118)
- [Air Pollutants results in increased abundance of [Acrolein co-treated with methacrylaldehyde co-treated with alpha-pinene co-treated with Ozone]] which results in increased oxidation of TMEM87B mRNA (PMID 32699268)
- [Air Pollutants results in increased abundance of Particulate Matter] which results in increased expression of TMEM87B mRNA (PMID 38156290)
- [Air Pollutants results in increased abundance of Ozone] which affects the expression of TMEM88 mRNA (PMID 35430440)
- [Air Pollutants results in increased abundance of Ozone] which affects the expression of TMEM8A mRNA (PMID 35430440)
- [Air Pollutants results in increased abundance of Ozone] which affects the expression of TMEM91 mRNA (PMID 35430440)
- [Air Pollutants results in increased abundance of Particulate Matter] which results in increased expression of TMEM91 mRNA (PMID 37586242)
- [Air Pollutants results in increased abundance of Particulate Matter] which results in decreased expression of TMEM98 mRNA (PMID 37586242)
- [Air Pollutants results in increased abundance of Particulate Matter] which results in increased expression of TMEM9B-AS1 mRNA (PMID 38156290)
- [Air Pollutants results in increased abundance of Particulate Matter] which results in decreased expression of TMOD2 mRNA (PMID 38156290)
- [Air Pollutants results in increased abundance of Ozone] which affects the expression of TMOD3 mRNA (PMID 35430440)
- [Smoke results in increased abundance of Air Pollutants] which results in decreased expression of TMOD3 mRNA (PMID 38245732)
- [Air Pollutants results in increased abundance of Ozone] which affects the expression of TMPPE mRNA (PMID 35430440)
- [Smoke results in increased abundance of Air Pollutants] which results in increased expression of TMPRSS3 mRNA (PMID 38245732)
- [Air Pollutants results in increased abundance of Particulate Matter] which results in increased expression of TMPRSS4 mRNA (PMID 37586242)
- [Air Pollutants results in increased abundance of Particulate Matter] which results in decreased expression of TMSB10 mRNA (PMID 38156290)
- [Smoke results in increased abundance of Air Pollutants] which results in decreased expression of TMSB10 mRNA (PMID 38245732)
- [Air Pollutants results in increased abundance of Particulate Matter] which results in decreased expression of TMSB15A mRNA (PMID 37586242)
- [Air Pollutants results in increased abundance of Particulate Matter] which results in decreased expression of TMSB15B mRNA (PMID 37586242)
- [Air Pollutants results in increased abundance of Particulate Matter] which results in decreased expression of TMSB4X mRNA (PMID 38156290, 38200189)
- [Air Pollutants results in increased abundance of Ozone] which affects the expression of TMSB4Y mRNA (PMID 35430440)
- [Air Pollutants results in increased abundance of Ozone] which affects the expression of TMT1A mRNA (PMID 35430440)
- [Air Pollutants results in increased abundance of Particulate Matter analog] which results in decreased expression of TMT1A mRNA (PMID 38156290)
- [Air Pollutants results in increased abundance of Particulate Matter] which results in decreased expression of TMT1A mRNA (PMID 38156290)
- [Smoke results in increased abundance of Air Pollutants] which results in decreased expression of TMT1A mRNA (PMID 38245732)
- [Air Pollutants results in increased abundance of Particulate Matter] which results in decreased expression of TMTC1 mRNA (PMID 37586242)
- [Air Pollutants results in increased abundance of Particulate Matter] which results in decreased expression of TMTC2 mRNA (PMID 37586242)
- [Air Pollutants results in increased abundance of Particulate Matter] which results in increased expression of TMTC2 mRNA (PMID 38156290)
- [Air Pollutants results in increased abundance of Particulate Matter] which results in decreased expression of TMTC3 mRNA (PMID 37586242)
- [[Coal results in increased abundance of Smoke] which results in increased abundance of Air Pollutants] which results in decreased expression of TMTC3 mRNA (PMID 26468118)
- [Air Pollutants results in increased abundance of Particulate Matter] which results in increased expression of TMUB1 mRNA (PMID 34015297)
- [Air Pollutants results in increased abundance of Ozone] which affects the expression of TMUB2 mRNA (PMID 35430440)
- [Air Pollutants results in increased abundance of Ozone] which affects the expression of TMX1 mRNA (PMID 35430440)
- [Air Pollutants results in increased abundance of Particulate Matter] which results in decreased expression of TMX1 mRNA (PMID 37586242)
- [Air Pollutants results in increased abundance of Ozone] which affects the expression of TMX2 mRNA (PMID 35430440)
- [Smoke results in increased abundance of Air Pollutants] which results in increased expression of TMX2 mRNA (PMID 38245732)
- [Air Pollutants results in increased abundance of Particulate Matter] which results in decreased expression of TMX3 mRNA (PMID 37586242)
- [Air Pollutants results in increased abundance of [Acrolein co-treated with methacrylaldehyde co-treated with alpha-pinene co-treated with Ozone]] which results in increased oxidation of TNC mRNA (PMID 32699268)
- [Air Pollutants results in increased abundance of Particulate Matter] which results in increased expression of TNC mRNA (PMID 38156290)
- [Air Pollutants results in increased abundance of [Carbon co-treated with Particulate Matter]] which results in increased secretion of TNF protein (PMID 31268311)
- [Air Pollutants results in increased abundance of Ozone] which results in increased expression of TNF mRNA (PMID 22196529, 28046113)
- [Air Pollutants results in increased abundance of [Particulate Matter co-treated with Carbon co-treated with Sulfur Dioxide co-treated with Nitrogen Oxides co-treated with Carbon Monoxide]] which results in increased secretion of TNF protein (PMID 31268311)
- [Air Pollutants results in increased abundance of [Particulate Matter co-treated with Carbon co-treated with Sulfur Dioxide co-treated with Nitrogen Oxides]] which results in increased secretion of TNF protein (PMID 31268311)
- [Air Pollutants results in increased abundance of Particulate Matter] which results in decreased expression of TNF protein (PMID 33007542)
- [Air Pollutants results in increased abundance of Particulate Matter] which results in decreased secretion of TNF protein (PMID 26382838)
- [Air Pollutants results in increased abundance of Particulate Matter] which results in increased expression of TNF mRNA (PMID 26382838, 38698414, 38729454)
- [Air Pollutants results in increased abundance of Particulate Matter] which results in increased expression of TNF protein (PMID 35795853)
- [Air Pollutants results in increased abundance of Particulate Matter] which results in increased secretion of TNF protein (PMID 30278417, 38698414, 38729454)
- [Air Pollutants results in increased abundance of Sulfates] which results in increased secretion of TNF protein (PMID 39156153)
- [Air Pollutants results in increased abundance of Sulfur Dioxide] which results in decreased expression of TNF mRNA (PMID 32248990)
- [Air Pollutants results in increased abundance of Vehicle Emissions] which results in increased expression of TNF mRNA (PMID 35150043)
- [Ascorbic Acid co-treated with neohesperidin co-treated with pycnogenols co-treated with Tocopherols co-treated with Hyaluronic Acid] inhibits the reaction [[Air Pollutants results in increased abundance of Vehicle Emissions] which results in increased expression of TNF mRNA] (PMID 35150043)
- Atorvastatin inhibits the reaction [Air Pollutants results in increased expression of TNF mRNA] (PMID 19482827)
- Atorvastatin inhibits the reaction [Air Pollutants results in increased expression of TNF protein] (PMID 19482827)
- salvianolic acid B inhibits the reaction [[Air Pollutants results in increased abundance of Particulate Matter] which results in increased expression of TNF protein] (PMID 35795853)
- [Smoke results in increased abundance of Air Pollutants] which results in decreased expression of TNF protein (PMID 38245732)
- ST2825 inhibits the reaction [[Air Pollutants results in increased abundance of Particulate Matter] which results in increased expression of TNF protein] (PMID 35795853)
- TNF gene SNP affects the susceptibility to [[Air Pollutants results in increased abundance of Fuel Oils] which results in increased abundance of Sulfur Dioxide] (PMID 24056475)
- TNF gene SNP results in increased susceptibility to [[Vehicle Emissions results in increased abundance of Air Pollutants] which results in increased abundance of Nitrogen Dioxide] (PMID 29624745)
- [Air Pollutants results in increased abundance of [Acrolein co-treated with methacrylaldehyde co-treated with alpha-pinene co-treated with Ozone]] which results in increased oxidation of TNFAIP1 mRNA (PMID 32699268)
- [Air Pollutants results in increased abundance of Ozone] which affects the expression of TNFAIP2 mRNA (PMID 35430440)
- [Air Pollutants results in increased abundance of Particulate Matter analog] which results in increased expression of TNFAIP2 mRNA (PMID 38156290)
- [Air Pollutants results in increased abundance of Particulate Matter] which results in decreased expression of TNFAIP2 mRNA (PMID 38156290)
- [Air Pollutants results in increased abundance of Particulate Matter] which results in increased expression of TNFAIP2 mRNA (PMID 37586242)
- [Air Pollutants results in increased abundance of [Acrolein co-treated with methacrylaldehyde co-treated with alpha-pinene co-treated with Ozone]] which results in increased oxidation of TNFAIP3 mRNA (PMID 32699268)
- [Air Pollutants results in increased abundance of Particulate Matter analog] which results in increased expression of TNFAIP3 mRNA (PMID 38156290)
- [Air Pollutants results in increased abundance of Particulate Matter] which results in increased expression of TNFAIP3 mRNA (PMID 26382838, 38156290)
- [Smoke results in increased abundance of Air Pollutants] which results in decreased expression of TNFAIP3 mRNA (PMID 38245732)
- [Air Pollutants results in increased abundance of Ozone] which affects the expression of TNFAIP6 mRNA (PMID 35430440)
- [Air Pollutants results in increased abundance of Particulate Matter analog] which results in increased expression of TNFAIP6 mRNA (PMID 38156290)
- [Air Pollutants results in increased abundance of Particulate Matter] which results in decreased expression of TNFAIP6 mRNA (PMID 37586242)
- [Smoke results in increased abundance of Air Pollutants] which results in decreased expression of TNFAIP6 mRNA (PMID 38245732)
- [Air Pollutants results in increased abundance of [Acrolein co-treated with methacrylaldehyde co-treated with alpha-pinene co-treated with Ozone]] which results in increased oxidation of TNFAIP8 mRNA (PMID 32699268)
- [Smoke results in increased abundance of Air Pollutants] which results in decreased expression of TNFAIP8 mRNA (PMID 38245732)
- [Air Pollutants results in increased abundance of Particulate Matter] which results in decreased expression of TNFAIP8L1 mRNA (PMID 38156290)
- [Smoke results in increased abundance of Air Pollutants] which results in increased expression of TNFAIP8L1 mRNA (PMID 38245732)
- [Air Pollutants results in increased abundance of Particulate Matter analog] which results in decreased expression of TNFAIP8L3 mRNA (PMID 38156290)
- [Air Pollutants results in increased abundance of Particulate Matter] which results in decreased expression of TNFAIP8L3 mRNA (PMID 38156290)
- [Air Pollutants results in increased abundance of Particulate Matter analog] which results in increased expression of TNFRSF10A mRNA (PMID 38156290)
- [Air Pollutants results in increased abundance of Particulate Matter] which results in increased expression of TNFRSF10A mRNA (PMID 38156290)
- [Air Pollutants results in increased abundance of Particulate Matter analog] which results in increased expression of TNFRSF10A-DT mRNA (PMID 38156290)
- [Air Pollutants results in increased abundance of Particulate Matter] which results in increased expression of TNFRSF10A-DT mRNA (PMID 38156290)
- [Air Pollutants results in increased abundance of Ozone] which affects the expression of TNFRSF10B mRNA (PMID 35430440)
- [Air Pollutants results in increased abundance of Particulate Matter] which results in increased expression of TNFRSF10B mRNA (PMID 38156290)
- [Air Pollutants results in increased abundance of Particulate Matter] which results in decreased expression of TNFRSF11B mRNA (PMID 37586242)
- [Air Pollutants results in increased abundance of Ozone] which affects the expression of TNFRSF12A mRNA (PMID 35430440)
- [Air Pollutants results in increased abundance of Particulate Matter analog] which results in increased expression of TNFRSF12A mRNA (PMID 38156290)
- [Air Pollutants results in increased abundance of Particulate Matter] which results in decreased expression of TNFRSF12A mRNA (PMID 37586242)
- [Air Pollutants results in increased abundance of Particulate Matter] which results in increased expression of TNFRSF12A mRNA (PMID 38156290)
- [Air Pollutants results in increased abundance of Particulate Matter] which results in increased expression of TNFRSF13C mRNA (PMID 38156290)
- [Air Pollutants results in increased abundance of Ozone] which affects the expression of TNFRSF14 mRNA (PMID 35430440)
- [Smoke results in increased abundance of Air Pollutants] which results in increased expression of TNFRSF18 mRNA (PMID 38245732)
- [Smoke results in increased abundance of Air Pollutants] which results in increased expression of TNFRSF19 mRNA (PMID 38245732)
- [Air Pollutants results in increased abundance of [Acrolein co-treated with methacrylaldehyde co-treated with alpha-pinene co-treated with Ozone]] which results in increased oxidation of TNFRSF1A mRNA (PMID 32699268)
- [Air Pollutants results in increased abundance of Sulfur Dioxide] which results in decreased expression of TNFRSF1B mRNA (PMID 32248990)
- [Air Pollutants results in increased abundance of Particulate Matter] which results in decreased expression of TNFRSF21 mRNA (PMID 38156290)
- [Smoke results in increased abundance of Air Pollutants] which results in decreased expression of TNFRSF21 mRNA (PMID 38245732)
- [Air Pollutants results in increased abundance of Ozone] which affects the expression of TNFRSF6B mRNA (PMID 35430440)
- [Smoke results in increased abundance of Air Pollutants] which results in decreased expression of TNFRSF6B mRNA (PMID 38245732)
- [Smoke results in increased abundance of Air Pollutants] which results in decreased expression of TNFRSF9 mRNA (PMID 38245732)
- [Air Pollutants results in increased abundance of Particulate Matter analog] which results in decreased expression of TNFSF10 mRNA (PMID 38156290)
- [Air Pollutants results in increased abundance of Particulate Matter] which results in decreased expression of TNFSF10 mRNA (PMID 38156290)
- [Smoke results in increased abundance of Air Pollutants] which results in decreased expression of TNFSF10 mRNA (PMID 38245732)
- [Air Pollutants results in increased abundance of Particulate Matter] which results in decreased expression of TNFSF12 mRNA (PMID 38156290)
- [Air Pollutants results in increased abundance of Particulate Matter] which results in decreased expression of TNFSF4 mRNA (PMID 37586242)
- [Air Pollutants results in increased abundance of Particulate Matter] which results in decreased expression of TNFSF9 mRNA (PMID 38200189)
- [Air Pollutants results in increased abundance of Particulate Matter] which results in increased expression of TNFSF9 mRNA (PMID 38156290)
- [Air Pollutants results in increased abundance of [Acrolein co-treated with methacrylaldehyde co-treated with alpha-pinene co-treated with Ozone]] which results in increased expression of and results in increased oxidation of TNIP1 mRNA (PMID 32699268)
- [Air Pollutants results in increased abundance of Ozone] which affects the expression of TNIP2 mRNA (PMID 35430440)
- [Air Pollutants results in increased abundance of [Acrolein co-treated with methacrylaldehyde co-treated with alpha-pinene co-treated with Ozone]] which results in increased oxidation of TNK2 mRNA (PMID 32699268)
- [Air Pollutants results in increased abundance of Ozone] which affects the expression of TNK2 mRNA (PMID 35430440)
- [Air Pollutants results in increased abundance of Particulate Matter analog] which results in decreased expression of TNK2 mRNA (PMID 38156290)
- [Air Pollutants results in increased abundance of Particulate Matter] which results in decreased expression of TNK2 mRNA (PMID 38156290)
- [Air Pollutants results in increased abundance of Particulate Matter] which results in increased expression of TNK2 mRNA (PMID 37586242)
- [Air Pollutants results in increased abundance of [Acrolein co-treated with methacrylaldehyde co-treated with alpha-pinene co-treated with Ozone]] which results in increased expression of TNKS mRNA (PMID 32699268)
- [Air Pollutants results in increased abundance of Ozone] which affects the expression of TNKS mRNA (PMID 35430440)
- [Air Pollutants results in increased abundance of Particulate Matter] which results in decreased expression of TNKS1BP1 mRNA (PMID 38156290)
- [Air Pollutants results in increased abundance of Particulate Matter analog] which results in decreased expression of TNNC1 mRNA (PMID 38156290)
- [Air Pollutants results in increased abundance of Particulate Matter] which results in decreased expression of TNNC1 mRNA (PMID 38156290)
- [Air Pollutants results in increased abundance of Particulate Matter analog] which results in decreased expression of TNNI2 mRNA (PMID 38156290)
- [Air Pollutants results in increased abundance of Particulate Matter] which results in decreased expression of TNNI2 mRNA (PMID 38156290)
- [Air Pollutants results in increased abundance of Particulate Matter] which results in decreased expression of TNNT1 mRNA (PMID 38156290)
- [Air Pollutants results in increased abundance of Ozone] which affects the expression of TNNT3 mRNA (PMID 35430440)
- [Smoke results in increased abundance of Air Pollutants] which results in increased expression of TNNT3 mRNA (PMID 38245732)
- [Air Pollutants results in increased abundance of Particulate Matter] which results in increased expression of TNP1 mRNA (PMID 37586242)
- [Air Pollutants results in increased abundance of [Acrolein co-treated with methacrylaldehyde co-treated with alpha-pinene co-treated with Ozone]] which results in increased oxidation of TNPO1 mRNA (PMID 32699268)
- [Air Pollutants results in increased abundance of Particulate Matter] which results in decreased expression of TNPO1 mRNA (PMID 37586242)
- [Air Pollutants results in increased abundance of Ozone] which affects the expression of TNPO3 mRNA (PMID 35430440)
- [Air Pollutants results in increased abundance of [Acrolein co-treated with methacrylaldehyde co-treated with alpha-pinene co-treated with Ozone]] which results in decreased expression of TNRC18 mRNA (PMID 32699268)
- [Air Pollutants results in increased abundance of Ozone] which affects the expression of TNRC18 mRNA (PMID 35430440)
- [Air Pollutants results in increased abundance of Particulate Matter] which results in increased expression of TNRC18 mRNA (PMID 37586242)
- [Air Pollutants results in increased abundance of [Acrolein co-treated with methacrylaldehyde co-treated with alpha-pinene co-treated with Ozone]] which results in decreased expression of TNRC6B mRNA (PMID 32699268)
- [Smoke results in increased abundance of Air Pollutants] which results in decreased expression of TNRC6C mRNA (PMID 38245732)
- [Air Pollutants results in increased abundance of Particulate Matter analog] which results in decreased expression of TNS1 mRNA (PMID 38156290)
- [Air Pollutants results in increased abundance of Particulate Matter] which results in decreased expression of TNS1 mRNA (PMID 38156290)
- [Air Pollutants results in increased abundance of Particulate Matter analog] which results in decreased expression of TNS2 mRNA (PMID 38156290)
- [Air Pollutants results in increased abundance of Particulate Matter] which results in decreased expression of TNS2 mRNA (PMID 38156290)
- [Air Pollutants results in increased abundance of Particulate Matter] which results in increased expression of TNS2 mRNA (PMID 37586242)
- [Air Pollutants results in increased abundance of [Acrolein co-treated with methacrylaldehyde co-treated with alpha-pinene co-treated with Ozone]] which results in increased expression of TNS3 mRNA (PMID 32699268)
- [Air Pollutants results in increased abundance of Particulate Matter analog] which results in decreased expression of TNS3 mRNA (PMID 38156290)
- [Air Pollutants results in increased abundance of Particulate Matter] which results in decreased expression of TNS3 mRNA (PMID 38156290)
- [Air Pollutants results in increased abundance of Particulate Matter analog] which results in decreased expression of TNS4 mRNA (PMID 38156290)
- [Air Pollutants results in increased abundance of Particulate Matter] which results in decreased expression of TNS4 mRNA (PMID 38156290)
- [Air Pollutants results in increased abundance of Particulate Matter] which affects the methylation of TNXB gene (PMID 35835166)
- [Air Pollutants results in increased abundance of Particulate Matter] which results in increased expression of TNXB mRNA (PMID 37586242)
- [Air Pollutants results in increased abundance of Particulate Matter analog] which results in decreased expression of TOB1 mRNA (PMID 38156290)
- [Air Pollutants results in increased abundance of Particulate Matter] which results in decreased expression of TOB1 mRNA (PMID 37586242)
- [Air Pollutants results in increased abundance of Particulate Matter] which results in increased expression of TOB1-AS1 mRNA (PMID 37586242)
- [Air Pollutants results in increased abundance of Particulate Matter] which results in decreased expression of TOB2 mRNA (PMID 38156290)
- [Air Pollutants results in increased abundance of [Acrolein co-treated with methacrylaldehyde co-treated with alpha-pinene co-treated with Ozone]] which results in increased expression of TOGARAM1 mRNA (PMID 32699268)
- [Air Pollutants results in increased abundance of Particulate Matter] which results in decreased expression of TOGARAM1 mRNA (PMID 37586242)
- [Smoke results in increased abundance of Air Pollutants] which results in increased expression of TOGARAM2 mRNA (PMID 38245732)
- [Air Pollutants results in increased abundance of Ozone] which affects the expression of TOLLIP mRNA (PMID 35430440)
- TOLLIP gene SNP results in increased susceptibility to [Air Pollutants results in increased abundance of Nitrogen Dioxide] (PMID 39009092)
- [Air Pollutants results in increased abundance of Particulate Matter] which results in decreased expression of TOM1L1 mRNA (PMID 37586242)
- [Air Pollutants results in increased abundance of Particulate Matter] which results in decreased expression of TOMM20 mRNA (PMID 37586242)
- [Air Pollutants results in increased abundance of Particulate Matter] which results in decreased expression of TOMM34 mRNA (PMID 37586242)
- [Air Pollutants results in increased abundance of Particulate Matter] which results in increased expression of TOMM34 mRNA (PMID 38156290)
- [Air Pollutants results in increased abundance of Particulate Matter] which results in increased expression of TOMM40 mRNA (PMID 37586242)
- [Air Pollutants results in increased abundance of [Acrolein co-treated with methacrylaldehyde co-treated with alpha-pinene co-treated with Ozone]] which results in decreased expression of TOMM40L mRNA (PMID 32699268)
- [Air Pollutants results in increased abundance of Particulate Matter] which results in decreased expression of TOMM5 mRNA (PMID 37586242)
- [Air Pollutants results in increased abundance of Ozone] which affects the expression of TOMM6 mRNA (PMID 35430440)
- [Air Pollutants results in increased abundance of Particulate Matter] which results in decreased expression of TOMM70 mRNA (PMID 37586242)
- [Air Pollutants results in increased abundance of Particulate Matter analog] which results in decreased expression of TONSL mRNA (PMID 38156290)
- [Air Pollutants results in increased abundance of Particulate Matter] which results in decreased expression of TONSL mRNA (PMID 38156290)
- [Air Pollutants results in increased abundance of Particulate Matter] which results in decreased expression of TONSL-AS1 mRNA (PMID 38200189)
- [Air Pollutants results in increased abundance of Particulate Matter] which results in increased expression of TONSL-AS1 mRNA (PMID 37586242)
- [Air Pollutants results in increased abundance of Particulate Matter] which results in decreased expression of TOP2A mRNA (PMID 37586242, 38156290)
- [Air Pollutants results in increased abundance of [Acrolein co-treated with methacrylaldehyde co-treated with alpha-pinene co-treated with Ozone]] which results in increased expression of TOP3A mRNA (PMID 32699268)
- [Air Pollutants results in increased abundance of Particulate Matter] which results in decreased expression of TOPBP1 mRNA (PMID 37586242)
- [Air Pollutants results in increased abundance of Particulate Matter] which results in decreased expression of TOPORS mRNA (PMID 37586242)
- [Air Pollutants results in increased abundance of [Acrolein co-treated with methacrylaldehyde co-treated with alpha-pinene co-treated with Ozone]] which results in increased oxidation of TOR1AIP1 mRNA (PMID 32699268)
- [Air Pollutants results in increased abundance of Ozone] which affects the expression of TOR1AIP1 mRNA (PMID 35430440)
- [Air Pollutants results in increased abundance of [Acrolein co-treated with methacrylaldehyde co-treated with alpha-pinene co-treated with Ozone]] which results in decreased expression of TOR1AIP2 mRNA (PMID 32699268)
- [Smoke results in increased abundance of Air Pollutants] which results in decreased expression of TOR1AIP2 mRNA (PMID 38245732)
- [Air Pollutants results in increased abundance of Particulate Matter] which results in decreased expression of TOR1B mRNA (PMID 37586242)
- [Air Pollutants results in increased abundance of Ozone] which affects the expression of TOR4A mRNA (PMID 35430440)
- [Air Pollutants results in increased abundance of Particulate Matter] which results in increased expression of TOR4A mRNA (PMID 37586242)
- [Air Pollutants results in increased abundance of Particulate Matter] which results in decreased expression of TOX2 mRNA (PMID 37586242)
- 2-methyl-2H-pyrazole-3-carboxylic acid (2-methyl-4-o-tolylazophenyl)amide inhibits the reaction [[Air Pollutants results in increased abundance of Benzo(a)pyrene] which results in increased expression of TP53 mRNA] (PMID 36982514)
- 2-methyl-2H-pyrazole-3-carboxylic acid (2-methyl-4-o-tolylazophenyl)amide inhibits the reaction [[Air Pollutants results in increased abundance of Benzo(a)pyrene] which results in increased expression of TP53 protein] (PMID 36982514)
